Cladogenesis and Genomic Streamlining in Extracellular Endosymbionts of Tropical Stink Bugs
Cladogenesis and Genomic Streamlining in Extracellular Endosymbionts of Tropical Stink Bugs. Alejandro Otero-Bravo, et al. Genome Biol Evol. 2018 Feb;10(2):680-693. PMC5822708, F6

—Metabolic reconstruction of the Symbionts of Edessa. Boxes indicate metabolites or products of bacterial metabolism. A solid black outline indicates all SoE contain the genes in the canonical pathway for the synthesis that product, a dashed black outline indicates no SoE contains all canonical enzymes for the synthesis of that product, whereas a dashed orange outline indicates some, but not all SoE contain all canonical enzymes for the synthesis of that product. Genes along an outline are colored gray if present, orange if present in some, or red if absent in all. Genes in orange also include the indication of in which SoE genomes they are present, absent, or pseudogenized. Large blue boxes indicate essential amino acids while small blue boxes indicate nonessential amino acids. Pink boxes indicate pyrimidines. Purple boxes indicate purines. Yellow boxes indicate vitamins and cofactors. Green boxes indicate other metabolites. 3PG, 3-phosphoglycerate; B6, vitamin B6; BIO, biotin; CHSM, chorismate; dATP, deoxyadenosine triphosphate; dCTP, deoxycitidine triphosphate; dGTP, deoxyguanosine triphosphate; dTTP, deoxythymidine triphosphate; dUTP, deoxyuridine triphosphate; E4P, erythrose-4-phosphate; F6P, fructose-6-phosphate; FAD, flavin adenine dinucleotide; FMN, flavin mononucleotide; FOL, folate; GSH, glutathione; GTP, guanosine 5′ triphosphate; IMP, inosinic acid; M-acp, malonyl-ACP; OXA, oxoaloacetate; PEP, phosphoenolpyruvate; PRPP, phosphoribosylpyrophosphate; PYR, pyruvate; R5P, ribose-5-phosphate; Rb5P, ribulose 5-phosphate; RBFL, riboflavin; SAM, s-adenosyl methionine; THM, thiamine; UGN, UDP-N-acetyl glucosamine; UMP, uridine monophosphate.

Candidate Homo sapiens genes, from OCR of the figure and alias matching: MT-ND2, ATP5IF1, MT-ATP6, MT-ATP8, MT-ND4, MET, CAVIN4, MT-ND3, ATP5F1E, MT-ND6, MT-ND4L, TRIM54, STYK1, TCF23, ATP4B, NFS1, PURA, PHGDH, THRA, THRB, TYRP1, MT-ND1, ENO3, MT-ND5, CMPK2, NAGS, GNS, AKR1B10, BRAP, PROC, ENO2, TYR, PIN1, ENO1, RASA1, FMN1, ADK, WDTC1, ENO4, FBXO3, PAEP
